Data on one enzyme class from the literature (BRENDA) (part 4 of 4)
Reaction: a 3-oxo-DELTA5-steroid = a 3-oxo-DELTA4-steroid

Cha, H.; Jang, D.; Jin, K.; Lee, H.; Hong, B.; Kim, E.; Kim, J.; Lee, H.; Choi, K.; Ree, M. Three-dimensional structures of a wild-type ketosteroid isomerase and its single mutant in solution (2014), Sci. Adv. Mat., 6, 2325-2333 .
Organisms: Pseudomonas putida
Natural substrates and products: a 3-oxo-DELTA5-steroid -> a 3-oxo-DELTA4-steroid
Variants: Y57S (the mutation causes a large decrease in the catalytic performance of the enzyme)

Meitinger, N.; Munkert, J.; Maia de Pádua, R.; de Souza Filho, J.; Maid, H.; Bauer, W.; Braga, F.; Kreis, W. The catalytic mechanism of the 3-ketosteroid isomerase of Digitalis lanata involves an intramolecular proton transfer and the activity is not associated with the 3beta-hydroxysteroid dehydrogenase activity (2016), Tetrahedron Lett., 57, 1567-1571 .
Organisms: Digitalis lanata
Natural substrates and products: a 3-oxo-DELTA5-steroid -> a 3-oxo-DELTA4-steroid
Substrates and products: isoprogesterone -> progesterone
Source tissue: leaf
Purification: ammonium sulfate precipitation and phenyl Sepharose 6 column chromatography

Currin, A.; Dunstan, M.S.; Johannissen, L.O.; Hollywood, K.A.; Vinaixa, M.; Jervis, A.J.; Swainston, N.; Rattray, N.J.W.; Gardiner, J.M.; Kell, D.B.; Takano, E.; Toogood, H.S.; Scrutton, N.S. Engineering the missing link in biosynthetic (-)-menthol production bacterial isopulegone isomerase (2018), ACS Catal., 8, 2012-2020 .
Organisms: Pseudomonas putida
Substrates and products: (+)-cis-isopulegone -> (+)-pulegone (the enzyme also exhibits (+)-cis-isopulegone isomerase activity)

Enzyme: EC 5.3.3.1: steroid DELTA-isomerase.
Cha 2014, Names used: ketosteroid isomerase; KSI
Meitinger 2016, Names used: 3-ketosteroid isomerase; 3KSI
Currin 2018, Protein: ksi (P07445)
Currin 2018, Names used: DELTA5-3-ketosteroid isomerase; KSI